OptFlux repository model iCY1106: Amino Acid Metabolism:Histidine metabolism
Organism: an organism that the file does not name
13 reactions and 10 genes.

- adenosine 5'-triphosphate + 5-phospho-alpha-d-ribose 1-diphosphate → H+ + diphosphate + 1-(5-phospho-d-ribosyl)-atp in the cytoplasm. ATP phosphoribosyltransferase (EC 2.4.2.17), encoded by MA-072-249.
- H2O + 1-(5-phospho-d-ribosyl)-atp → diphosphate + phosphoribosyl-anp in the cytoplasm. phosphoribosyl-ATP diphosphatase (EC 3.6.1.31), encoded by MA-320-201.
- H2O + phosphoribosyl-anp → 1-(5-phospho-d-ribosyl)-5-[(5-phospho-d-ribosylamino)methylideneamino]imidazole-4-carboxamide in the cytoplasm. phosphoribosyl-AMP cyclohydrolase (EC 3.5.4.19), encoded by MA-320-201.
- H+ + 1-(5-phospho-d-ribosyl)-5-[(5-phospho-d-ribosylamino)methylideneamino]imidazole-4-carboxamide → 5-[(5-phospho-1-deoxy-d-ribulos-1-ylamino)methylideneamino]-1-(5-phospho-d-ribosyl)imidazole-4-carboxamide in the cytoplasm. 1-(5-phosphoribosyl)-5-[(5-phosphoribosylamino)methylideneamino]imidazole-4-carboxamide isomerase (EC 5.3.1.16), encoded by MA-101-393.
- l-glutamine + 5-[(5-phospho-1-deoxy-d-ribulos-1-ylamino)methylideneamino]-1-(5-phospho-d-ribosyl)imidazole-4-carboxamide → 2 H+ + l-glutamate + d-erythro-1-(imidazol-4-yl)glycerol 3-phosphate + 5-amino-1-(5-phospho-d-ribosyl)imidazole-4-carboxamide in the cytoplasm. Glutamine amidotransferase:cyclase/imidazole glycerol phosphate synthase (EC 2.4.2.-, 4.1.3.-), encoded by MA-090-452.
- d-erythro-1-(imidazol-4-yl)glycerol 3-phosphate → H2O + 3-(imidazol-4-yl)-2-oxopropyl phosphate in the cytoplasm. Imidazoleglycerol-phosphate dehydratase (EC 4.2.1.19), encoded by MA-184-558.
- l-glutamate + 3-(imidazol-4-yl)-2-oxopropyl phosphate → 2-oxoglutarate + l-histidinol phosphate in the cytoplasm. histidinol-phosphate transaminase (EC 2.6.1.9), encoded by MA-189-361.
- H+ + H2O + l-histidinol phosphate → orthophosphate + l-histidinol in the cytoplasm. histidinol-phosphatase (EC 3.1.3.15), encoded by MA-055-170.
- nad+ + l-histidinol → H+ + NADH + L-Histidinal in the cytoplasm. L-Histidinol:NAD+ oxidoreductase (EC 1.1.1.23), encoded by MA-320-201.
- H2O + 2 nad+ + L-Histidinal → 2 NADH + l-histidine in the cytoplasm. histidinol dehydrogenase (EC 1.1.1.23), encoded by MA-320-201.
- s-adenosyl-l-methionine + l-histidine → 2 H+ + s-adenosyl-l-homocysteine + 1-Methylhistidine in the cytoplasm. HNRNP arginine N-methyltransferase (EC 2.1.1.-), encoded by (MA-072-217) or (MA-323-135).
- l-histidine → CO2 + Histamine in the cytoplasm. aromatic-L-amino-acid decarboxylase (EC 4.1.1.28), encoded by MA-323-182.
- H2O + H+ + l-histidinol phosphate → orthophosphate + l-histidinol in the extracellular. histidinol-phosphatase (EC 3.1.3.15), encoded by MA-055-170.